Arachidonic acid metabolism in Homo sapiens (part 2 of 2)
Subsystem of Recon3D, a genome-scale metabolic model of Homo sapiens, version 3.01. It holds 135 reactions and 85 genes.

- 12-Hydroperoxyeicosa-5,8,10,14-tetraenoate + 2 Reduced Glutathione => Water + Glutathione Disulfide (Oxidized Glutathione) + 12-Hydroxyeicosatetraenoate in the cytosol. Arachidonate 12-Lipoxygenase (EC 1.13.11.31), encoded by ALOX12.
- Oxygen + 2 12-Hydroxyeicosatetraenoate => 2 Leukotriene B4 in the cytosol. Arachidonate 5-Lipoxygenase (EC 1.13.11.34), no gene assigned. PMID 10224163, 2377602, 9837935.
- Oxygen + Proton + Nicotinamide Adenine Dinucleotide Phosphate - Reduced + 12-Hydroxyeicosatetraenoate => Water + Nicotinamide Adenine Dinucleotide Phosphate + 5,8,10,14-Eicosatetraenoicacid (12,20-Dihete) in the cytosol. Leukotriene-B4 20-Monooxygenase (EC 1.14.13.30), no gene assigned. PMID 3040745.
- Nicotinamide Adenine Dinucleotide Phosphate + 12-Hydroxyeicosatetraenoate => Proton + Nicotinamide Adenine Dinucleotide Phosphate - Reduced + 12-Oxo-5Z,8Z,10E,14Z-Eicosatetraenoic Acid in the cytosol. HMR_1040 (EC 1.1.1.35, 1.3.3.6, 2.3.1.154, 2.3.1.16, 3.1.2.2, 4.2.1.17, 5.1.99.4, 6.2.1.-), no gene assigned.
- Oxygen + 2 Proton + 12-Hydroxyeicosatetraenoate => Water + 11,12-Dihydroxy-5(E),7(E),9(E),14(Z)-Eicosatetraenoate in the cytosol. Arachidonate 12-Lipoxygenase (EC 1.13.11.31), encoded by ALOX12.
- Proton + Nicotinamide Adenine Dinucleotide - Reduced + 12-Hydroxyeicosatetraenoate <=> Nicotinamide Adenine Dinucleotide + 12R-Hydroxy-5Z,8Z,12Z-Eicosatrienoic Acid in the cytosol. HMR_1074 (EC 1.3.1.-), encoded by PTGR1 or HSD17B12 or TECRL.
- Oxygen + Arachidonate => (5Z,8Z,12E,14Z)-(11R)-Hydroperoxyeicosa-5,8,12,14-Tetraenoic Acid (11(R)-HPETE) in the cytosol. Arachidonate 12-Lipoxygenase (EC 1.13.11.31), encoded by ALOX12. KEGG R07047.
- 4 Proton + Arachidonate + Glycerol => 2 Water + Noladin-Ether in the cytosol. Fatty Acid Amide Hydrolase (EC 3.5.1.99), encoded by FAAH.
- Oxygen + Proton + Nicotinamide Adenine Dinucleotide Phosphate - Reduced + Leukotriene A4 => Water + Nicotinamide Adenine Dinucleotide Phosphate + 5(S),6(S)-Epoxy-15(S)-Hydroxy-7E,9E,11Z,13E-Eicosatetraenoic Acid Anion in the cytosol. Arachidonate 5-Lipoxygenase (EC 1.13.11.34), encoded by ALOX12. PMID 10224163, 11323741, 9870464.
- Proton + Oxygen + Nicotinamide Adenine Dinucleotide Phosphate - Reduced + Leukotriene A4 => Water + Nicotinamide Adenine Dinucleotide Phosphate + 5(S),6(S)-Epoxy-15(S)-Hydroxy-7E,9E,11Z,13E-Eicosatetraenoic Acid Anion in the nucleus. Arachidonate 5-Lipoxygenase (EC 1.13.11.34), encoded by ALOX5. PMID 10224163, 11323741, 9870464.
- Water + 5(S),6(S)-Epoxy-15(S)-Hydroxy-7E,9E,11Z,13E-Eicosatetraenoic Acid Anion <=> Lipoxin B4 in the nucleus. Microsomal Epoxide Hydrolase (EC 3.3.2.9), no gene assigned. PMID 11323741, 9870464.
- Water + 5(S),6(S)-Epoxy-15(S)-Hydroxy-7E,9E,11Z,13E-Eicosatetraenoic Acid Anion <=> Lipoxin A4 in the nucleus. Microsomal Epoxide Hydrolase (EC 3.3.2.9, 3.3.2.10), encoded by EPHX2 or EPHX1. PMID 9870464, 11323741. KEGG R07031.
- Oxygen + Arachidonate + Flavin Adenine Dinucleotide Reduced => Water + Flavin Adenine Dinucleotide Oxidized + 5,6-Epoxy-8,11,14-eicosatrienoic Acid in the endoplasmic reticulum. Unspecific Monooxygenase (EC 1.14.14.1), encoded by CYP1A1 or CYP1A2 or CYP2E1 or CYP3A4 or CYP2C8 or CYP2D6 or CYP2A6 or CYP19A1 or CYP2C9 or CYP4B1 or CYP2B6 or CYP3A5 or CYP2A7 or CYP3A7 or CYP2F1 or CYP2C18 or CYP2J2 or CYP4F8 or CYP1B1 or CYP2A13 or CYP4Z1 or CYP4X1 or CYP2S1 or CYP3A43 or CYP4F11 or CYP4F12. PMID 8651708.
- Oxygen + Arachidonate + Flavin Adenine Dinucleotide Reduced => Water + Flavin Adenine Dinucleotide Oxidized + 11,12-Epoxyeicosatrienoic Acid in the endoplasmic reticulum. Unspecific Monooxygenase (EC 1.14.14.1), encoded by CYP1A1 or CYP1A2 or CYP2E1 or CYP3A4 or CYP2C8 or CYP2D6 or CYP2A6 or CYP19A1 or CYP2C9 or CYP4B1 or CYP2B6 or CYP3A5 or CYP2A7 or CYP3A7 or CYP2F1 or CYP2C18 or CYP2J2 or CYP4F8 or CYP1B1 or CYP2A13 or CYP4Z1 or CYP4X1 or CYP2S1 or CYP3A43 or CYP4F11 or CYP4F12. PMID 8651708.
- Oxygen + Arachidonate + Flavin Adenine Dinucleotide Reduced => Water + Flavin Adenine Dinucleotide Oxidized + 8,9-Epoxyeicosatrienoic Acid in the endoplasmic reticulum. Unspecific Monooxygenase (EC 1.14.14.1), encoded by CYP1A1 or CYP1A2 or CYP2E1 or CYP3A4 or CYP2C8 or CYP2D6 or CYP2A6 or CYP19A1 or CYP2C9 or CYP4B1 or CYP2B6 or CYP3A5 or CYP2A7 or CYP3A7 or CYP2F1 or CYP2C18 or CYP2J2 or CYP4F8 or CYP1B1 or CYP2A13 or CYP4Z1 or CYP4X1 or CYP2S1 or CYP3A43 or CYP4F11 or CYP4F12. PMID 8651708.
- Oxygen + Arachidonate + Flavin Adenine Dinucleotide Reduced => Water + Flavin Adenine Dinucleotide Oxidized + 14,15-Epoxy-5,8,11-Eicosatrienoic Acid in the endoplasmic reticulum. Unspecific Monooxygenase (EC 1.14.14.1), encoded by CYP1A1 or CYP1A2 or CYP2E1 or CYP3A4 or CYP2C8 or CYP2D6 or CYP2A6 or CYP19A1 or CYP2C9 or CYP4B1 or CYP2B6 or CYP3A5 or CYP2A7 or CYP3A7 or CYP2F1 or CYP2C18 or CYP2J2 or CYP4F8 or CYP1B1 or CYP2A13 or CYP4Z1 or CYP4X1 or CYP2S1 or CYP3A43 or CYP4F11 or CYP4F12. PMID 8651708.
- Oxygen + Proton + Nicotinamide Adenine Dinucleotide Phosphate - Reduced + 5-Hydroxyeicosatetraenoate => Water + Nicotinamide Adenine Dinucleotide Phosphate + 20-Hydroxy-5S-Hydroxyeicosatetraenoic Acid in the endoplasmic reticulum. Leukotriene-B4 20-Monooxygenase (EC 1.14.13.30), encoded by CYP4F2 or CYP4F3 or CYP4F22. PMID 1326548, 7929234.
- Oxygen + 2 5-Hydroxyeicosatetraenoate => 2 5,15-Dihydroxyeicosatetraenoic Acid in the nucleus. Arachidonate 5-Lipoxygenase (EC 1.13.11.34), encoded by ALOX5. PMID 1326548, 7929234.
- Nicotinamide Adenine Dinucleotide Phosphate + 5-Hydroxyeicosatetraenoate <=> Proton + Nicotinamide Adenine Dinucleotide Phosphate - Reduced + 5-Oxo-(6E,8Z,11Z,14Z)-Eicosatetraenoic Acid in the peroxisome. Carbonyl Reductase (NADPH) (EC 1.1.1.184), encoded by DHRS4. PMID 1326548, 7929234.
- Oxygen + 2 5-Oxo-(6E,8Z,11Z,14Z)-Eicosatetraenoic Acid => 2 5-Oxo-12(S)-Hydroxy-Eicosa-6E,8Z,10E,14Z-Tetraenoate in the peroxisome. Arachidonate 12-Lipoxygenase (EC 1.13.11.31), no gene assigned. PMID 1326548, 7929234.
- Nicotinamide Adenine Dinucleotide Phosphate + Leukotriene B4 <=> Proton + Nicotinamide Adenine Dinucleotide Phosphate - Reduced + 5-Oxo-12(S)-Hydroxy-Eicosa-6E,8Z,10E,14Z-Tetraenoate in the peroxisome. Carbonyl Reductase (NADPH) (EC 1.1.1.184), encoded by DHRS4. PMID 1326548, 7929234.
- Oxygen + 2 12-Hydroxyeicosatetraenoate => 2 Leukotriene B4 in the nucleus. Arachidonate 5-Lipoxygenase (EC 1.13.11.34), encoded by ALOX5. PMID 10224163, 2377602, 9837935.
- 12-Hydroperoxyeicosa-5,8,10,14-tetraenoate <=> (5Z,9E,14Z)-(8Xi,11R,12S)-11,12-Epoxy-8-Hydroxyicosa-5,9,14-Trienoate in the cytosol. Glutathione Peroxidase (EC 1.11.1.9), encoded by GPX4. PMID 10224163, 2377602, 3942774, 9837935.
- Oxygen + Proton + Nicotinamide Adenine Dinucleotide Phosphate - Reduced + (5Z,9E,14Z)-(8Xi,11R,12S)-11,12-Epoxy-8-Hydroxyicosa-5,9,14-Trienoate => Water + Nicotinamide Adenine Dinucleotide Phosphate + 20-Oh-Hepoxilin A3 in the cytosol. Leukotriene-B4 20-Monooxygenase (EC 1.14.13.30), no gene assigned. PMID 10224163, 2377602, 9837935.
- Water + (5Z,9E,14Z)-(8Xi,11R,12S)-11,12-Epoxy-8-Hydroxyicosa-5,9,14-Trienoate <=> (5Z,9E,12S,14Z)-8,11,12-Trihydroxyicosa-5,9,14-Trienoic Acid (Trioxilin A3) in the cytosol. Microsomal Epoxide Hydrolase (EC 3.3.2.9), encoded by EPHX2. PMID 3942774.
- 12-Hydroperoxyeicosa-5,8,10,14-tetraenoate <=> (5Z,9E,14Z)-(8Xi,11R,12S)-11,12-Epoxy-8-Hydroxyicosa-5,9,14-Trienoate in the mitochondrion. Glutathione Peroxidase (EC 1.11.1.9), encoded by GPX1 or GPX4. PMID 10224163, 2377602, 3942774, 9837935.
- Reduced Glutathione + (5Z,9E,14Z)-(8Xi,11R,12S)-11,12-Epoxy-8-Hydroxyicosa-5,9,14-Trienoate <=> Hepoxilin A3-C in the mitochondrion. Glutathione Transferase (EC 2.5.1.18), encoded by GSTZ1 or MGST1 or GSTK1. PMID 9755286.
- 12-Hydroperoxyeicosa-5,8,10,14-tetraenoate <=> (5Z,9E,14Z)-(8Xi,11R,12S)-11,12-Epoxy-8-Hydroxyicosa-5,9,14-Trienoate in the nucleus. Glutathione Peroxidase (EC 1.11.1.9), encoded by GPX4. PMID 10224163, 2377602, 3942774, 9837935.
- Oxygen + 2 5-Hydroxyeicosatetraenoate => 2 Leukotriene B4 in the nucleus. Arachidonate 12-Lipoxygenase (EC 1.13.11.31), no gene assigned. PMID 1326548, 7929234.
- Oxygen + 2 5-Hydroxyeicosatetraenoate => 2 Leukotriene B4 in the endoplasmic reticulum. Arachidonate 12-Lipoxygenase (EC 1.13.11.31), no gene assigned. PMID 1326548, 7929234.
- Oxygen + Proton + Nicotinamide Adenine Dinucleotide Phosphate - Reduced + Leukotriene B4 => Water + Nicotinamide Adenine Dinucleotide Phosphate + 5,12,20-Trihete in the endoplasmic reticulum. Leukotriene-B4 20-Monooxygenase (EC 1.14.13.30), encoded by CYP4F2 or CYP4F3 or CYP4F22. PMID 10224163, 2377602, 9837935.
- Oxygen + 2 5-Hydroxyeicosatetraenoate => 2 Leukotriene B4 in the peroxisome. Arachidonate 12-Lipoxygenase (EC 1.13.11.31), no gene assigned. PMID 1326548, 7929234.
- 2 Reduced Glutathione + 5(S)-Hydroperoxyeicosatetraenoic Acid => Water + Glutathione Disulfide (Oxidized Glutathione) + 5-Hydroxyeicosatetraenoate in the mitochondrion. Glutathione Peroxidase (EC 1.11.1.9), encoded by GPX7 or PRDX6 or GPX8 or GPX4 or GPX2 or GPX6 or GPX3 or GPX5 or GPX1. KEGG R07034.
- Nicotinamide Adenine Dinucleotide Phosphate + 5-Hydroxyeicosatetraenoate <=> Proton + Nicotinamide Adenine Dinucleotide Phosphate - Reduced + 5-Oxo-(6E,8Z,11Z,14Z)-Eicosatetraenoic Acid in the mitochondrion. Carbonyl Reductase (NADPH) (EC 1.1.1.184), encoded by DHRS4. PMID 1326548, 7929234.
- Oxygen + 2 5-Oxo-(6E,8Z,11Z,14Z)-Eicosatetraenoic Acid => 2 5-Oxo-12(S)-Hydroxy-Eicosa-6E,8Z,10E,14Z-Tetraenoate in the mitochondrion. Arachidonate 12-Lipoxygenase (EC 1.13.11.31), no gene assigned. PMID 1326548, 7929234.
- Nicotinamide Adenine Dinucleotide Phosphate + Leukotriene B4 <=> Proton + Nicotinamide Adenine Dinucleotide Phosphate - Reduced + 5-Oxo-12(S)-Hydroxy-Eicosa-6E,8Z,10E,14Z-Tetraenoate in the mitochondrion. Carbonyl Reductase (NADPH) (EC 1.1.1.184), encoded by DHRS4. PMID 1326548, 7929234.
- Oxygen + 2 5-Hydroxyeicosatetraenoate => 2 Leukotriene B4 in the mitochondrion. Arachidonate 12-Lipoxygenase (EC 1.13.11.31), no gene assigned. PMID 1326548, 7929234.
- Oxygen + Proton + Nicotinamide Adenine Dinucleotide Phosphate - Reduced + 5,12-Dihydroxy-6,8,10,14-Eicosatetraenoic Acid => Water + Nicotinamide Adenine Dinucleotide Phosphate + 5,12,20-Trihete in the cytosol. Leukotriene-B4 20-Monooxygenase (EC 1.14.13.30), encoded by CYP4F11 or CYP4F22 or CYP4F2 or CYP4F8 or CYP4F3. PMID 9837935, 2377602, 10224163.
- Oxygen + Arachidonate => 15S-Hydroperoxyeicosatetraenoate in the nucleus. Arachidonate 15-Lipoxygenase (EC 1.13.11.33), encoded by ALOX15 or ALOX15B.
- Oxygen + 15S-Hydroperoxyeicosatetraenoate => Hydrogen Peroxide + 5(S),6(S)-Epoxy-15(S)-Hydroxy-7E,9E,11Z,13E-Eicosatetraenoic Acid Anion in the nucleus. Arachidonate 5-Lipoxygenase (EC 1.13.11.34), encoded by ALOX5. PMID 11323741, 9870464.
- 15S-Hydroperoxyeicosatetraenoate <=> 14,15-Dihete in the nucleus. Arachidonate 12-Lipoxygenase (EC 1.13.11.31), no gene assigned. PMID 10224163.
- Oxygen + 2 14,15-Dihete => 2 Lipoxin B4 in the nucleus. Arachidonate 5-Lipoxygenase (EC 1.13.11.34), encoded by ALOX5. PMID 11323741, 9870464.
- Oxygen + Arachidonate => 15S-Hydroperoxyeicosatetraenoate in the endoplasmic reticulum. Arachidonate 15-Lipoxygenase (EC 1.13.11.33), encoded by ALOX15 or ALOX15B.
- Oxygen + 15S-Hydroperoxyeicosatetraenoate => Hydrogen Peroxide + 5(S),6(S)-Epoxy-15(S)-Hydroxy-7E,9E,11Z,13E-Eicosatetraenoic Acid Anion in the endoplasmic reticulum. Arachidonate 5-Lipoxygenase (EC 1.13.11.34), no gene assigned. PMID 11323741, 9870464.
- Water + 5(S),6(S)-Epoxy-15(S)-Hydroxy-7E,9E,11Z,13E-Eicosatetraenoic Acid Anion <=> Lipoxin B4 in the endoplasmic reticulum. Microsomal Epoxide Hydrolase (EC 3.3.2.9), encoded by EPHX1. PMID 11323741, 9870464.
- Water + 5(S),6(S)-Epoxy-15(S)-Hydroxy-7E,9E,11Z,13E-Eicosatetraenoic Acid Anion <=> Lipoxin A4 in the endoplasmic reticulum. Microsomal Epoxide Hydrolase (EC 3.3.2.9), encoded by EPHX1. PMID 11323741, 9870464.
- Oxygen + Arachidonate => 15S-Hydroperoxyeicosatetraenoate in the peroxisome. Arachidonate 15-Lipoxygenase (EC 1.13.11.33), encoded by ALOX15 or ALOX15B.
- Oxygen + 15S-Hydroperoxyeicosatetraenoate => Hydrogen Peroxide + 5(S),6(S)-Epoxy-15(S)-Hydroxy-7E,9E,11Z,13E-Eicosatetraenoic Acid Anion in the peroxisome. Arachidonate 5-Lipoxygenase (EC 1.13.11.34), encoded by ALOX5. PMID 9870464, 11323741.
- Water + 5(S),6(S)-Epoxy-15(S)-Hydroxy-7E,9E,11Z,13E-Eicosatetraenoic Acid Anion <=> Lipoxin B4 in the peroxisome. Microsomal Epoxide Hydrolase (EC 3.3.2.9), encoded by EPHX2. PMID 11323741, 9870464.
- Water + 5(S),6(S)-Epoxy-15(S)-Hydroxy-7E,9E,11Z,13E-Eicosatetraenoic Acid Anion <=> Lipoxin A4 in the peroxisome. Microsomal Epoxide Hydrolase (EC 3.3.2.9), encoded by EPHX2. PMID 11323741, 9870464.
- Nicotinamide Adenine Dinucleotide Phosphate + 15S-Hydroxy-5Z,8Z,11Z,13E-Eicosatetraenoic Acid => Proton + Nicotinamide Adenine Dinucleotide Phosphate - Reduced + 15-Oxo-5Z,8Z,11Z,13E-Eicosatetraenoic Acid in the cytosol. (15S)-15-Hydroxy-5, 8, 11-Cis-13-Trans-Icosatetraenoate:NADP+ 15-Oxidoreductase (EC 1.1.1.232), no gene assigned. KEGG R04518.
- Nicotinamide Adenine Dinucleotide + 15S-Hydroxy-5Z,8Z,11Z,13E-Eicosatetraenoic Acid => Proton + Nicotinamide Adenine Dinucleotide - Reduced + 15-Oxo-5Z,8Z,11Z,13E-Eicosatetraenoic Acid in the cytosol. 15-Hydroxyicosatetraenoate Dehydrogenase (EC 1.1.1.232), no gene assigned. KEGG R04517.
- 11,14,15-Trihydroxy-5Z,8Z,12E-Eicosatrienoic Acid <=> Water + 11-Hydroxy-14,15-Epoxy-5Z,8Z,12E-Eicosatrienoic Acid in the cytosol. Unspecific Monooxygenase (EC 1.14.14.1), encoded by CYP3A43 or CYP2D6 or CYP3A5 or CYP2C18 or CYP2E1 or CYP2J2 or CYP19A1 or CYP1B1 or CYP2C9 or CYP2C8 or CYP1A1 or CYP1A2 or CYP4B1 or CYP2U1 or CYP3A4 or CYP3A7 or CYP2C19 or CYP2S1 or CYP4F11 or CYP4Z1 or CYP4F12 or CYP4X1 or CYP4F8 or CYP2B6 or CYP2F1 or CYP2A13 or CYP2A7 or CYP2A6. KEGG R07045.
- Proton + Oxygen + Nicotinamide Adenine Dinucleotide Phosphate - Reduced + Arachidonate => Water + Nicotinamide Adenine Dinucleotide Phosphate + 15R-Hydroxy-5Z,8Z,11Z,13E-Eicosatetraenoic Acid in the peroxisome. Prostaglandin-Endoperoxide Synthase (EC 1.14.99.1), encoded by PTGS2 or PTGS1.
- Oxygen + 15R-Hydroxy-5Z,8Z,11Z,13E-Eicosatetraenoic Acid => Water + 5(S),6(S)-Epoxy-15(R)-Hydroxyeicosatetraenoate in the peroxisome. Arachidonate 5-Lipoxygenase (EC 1.13.11.34), encoded by ALOX5. PMID 11323741, 9870464.
- Water + 5(S),6(S)-Epoxy-15(R)-Hydroxyeicosatetraenoate <=> 15-Epi-Lipoxin A4 in the peroxisome. Microsomal Epoxide Hydrolase (EC 3.3.2.9), encoded by EPHX2. PMID 11323741, 9870464.
- Water + 5(S),6(S)-Epoxy-15(R)-Hydroxyeicosatetraenoate <=> 15-Epi-Lipoxin B4 in the peroxisome. Microsomal Epoxide Hydrolase (EC 3.3.2.9), encoded by EPHX2. PMID 11323741, 9870464.
- Oxygen + Arachidonate + Proton + Nicotinamide Adenine Dinucleotide Phosphate - Reduced => Water + Nicotinamide Adenine Dinucleotide Phosphate + 15R-Hydroxy-5Z,8Z,11Z,13E-Eicosatetraenoic Acid in the endoplasmic reticulum. Prostaglandin-Endoperoxide Synthase (EC 1.14.99.1), encoded by PTGS2 or PTGS1.
- Oxygen + 15R-Hydroxy-5Z,8Z,11Z,13E-Eicosatetraenoic Acid => Water + 5(S),6(S)-Epoxy-15(R)-Hydroxyeicosatetraenoate in the endoplasmic reticulum. Arachidonate 5-Lipoxygenase (EC 1.13.11.34), no gene assigned. PMID 11323741, 9870464.
- Water + 5(S),6(S)-Epoxy-15(R)-Hydroxyeicosatetraenoate <=> 15-Epi-Lipoxin A4 in the endoplasmic reticulum. Microsomal Epoxide Hydrolase (EC 3.3.2.9), encoded by EPHX1. PMID 11323741, 9870464.
- Water + 5(S),6(S)-Epoxy-15(R)-Hydroxyeicosatetraenoate <=> 15-Epi-Lipoxin B4 in the endoplasmic reticulum. Microsomal Epoxide Hydrolase (EC 3.3.2.9), encoded by EPHX1. PMID 11323741, 9870464.
- Arachidonate + Oxygen => 12-Hydroperoxyeicosa-5,8,10,14-tetraenoate in the extracellular space. Arachidonate:Oxygen 12-Oxidoreductase (EC 1.13.11.31), encoded by ALOX12. KEGG R01596.
- 12-Hydroperoxyeicosa-5,8,10,14-tetraenoate <=> (5Z,9E,14Z)-(8Xi,11R,12S)-11,12-Epoxy-8-Hydroxyicosa-5,9,14-Trienoate in the extracellular space. Glutathione Peroxidase (EC 1.11.1.9), encoded by GPX5 or GPX6 or GPX7 or GPX3. PMID 10224163, 2377602, 3942774, 9837935.
- Oxygen + Arachidonate => 12-Hydroperoxyeicosa-5,8,10,14-tetraenoate in the endoplasmic reticulum. Arachidonate:Oxygen 12-Oxidoreductase (EC 1.13.11.31), encoded by ALOX12. KEGG R01596.
- 2 Reduced Glutathione + 12-Hydroperoxyeicosa-5,8,10,14-tetraenoate => Water + 12-Hydroxyeicosatetraenoate + Glutathione Disulfide (Oxidized Glutathione) in the endoplasmic reticulum. Arachidonate 12-Lipoxygenase (EC 1.13.11.31), encoded by ALOX12.
- Oxygen + 2 12-Hydroxyeicosatetraenoate => 2 Leukotriene B4 in the endoplasmic reticulum. Arachidonate 5-Lipoxygenase (EC 1.13.11.34), no gene assigned. PMID 10224163, 2377602, 9837935.
- Oxygen + Proton + Nicotinamide Adenine Dinucleotide Phosphate - Reduced + 12-Hydroxyeicosatetraenoate => Water + Nicotinamide Adenine Dinucleotide Phosphate + 5,8,10,14-Eicosatetraenoicacid (12,20-Dihete) in the endoplasmic reticulum. Leukotriene-B4 20-Monooxygenase (EC 1.14.13.30), encoded by CYP4F2 or CYP4F3 or CYP4F22. PMID 3040745.
- Oxygen + 2 Proton + 12-Hydroxyeicosatetraenoate => Water + Leukotriene B4 in the endoplasmic reticulum. Arachidonate 5-Lipoxygenase (EC 1.13.11.34), encoded by ALOX5. PMID 9837935, 2377602, 10224163.
- 12-Hydroperoxyeicosa-5,8,10,14-tetraenoate <=> (5Z,9E,14Z)-(8Xi,11R,12S)-11,12-Epoxy-8-Hydroxyicosa-5,9,14-Trienoate in the endoplasmic reticulum. Glutathione Peroxidase (EC 1.11.1.9), encoded by GPX7 or PRDX6 or GPX8 or GPX4 or GPX2 or GPX6 or GPX3 or GPX5 or GPX1. PMID 9837935, 3942774, 2377602, 10224163.
- Oxygen + Proton + Nicotinamide Adenine Dinucleotide Phosphate - Reduced + (5Z,9E,14Z)-(8Xi,11R,12S)-11,12-Epoxy-8-Hydroxyicosa-5,9,14-Trienoate => Water + Nicotinamide Adenine Dinucleotide Phosphate + 20-Oh-Hepoxilin A3 in the endoplasmic reticulum. Leukotriene-B4 20-Monooxygenase (EC 1.14.13.30), encoded by CYP4F2 or CYP4F3 or CYP4F22. PMID 10224163, 2377602, 9837935.
- Water + (5Z,9E,14Z)-(8Xi,11R,12S)-11,12-Epoxy-8-Hydroxyicosa-5,9,14-Trienoate <=> (5Z,9E,12S,14Z)-8,11,12-Trihydroxyicosa-5,9,14-Trienoic Acid (Trioxilin A3) in the endoplasmic reticulum. Microsomal Epoxide Hydrolase (EC 3.3.2.9), encoded by EPHX1. PMID 3942774.
- Reduced Glutathione + (5Z,9E,14Z)-(8Xi,11R,12S)-11,12-Epoxy-8-Hydroxyicosa-5,9,14-Trienoate <=> Hepoxilin A3-C in the endoplasmic reticulum. Glutathione Transferase (EC 2.5.1.18), encoded by MGST3 or MGST2 or MGST1. PMID 9755286.
- Oxygen + Arachidonate => 12-Hydroperoxyeicosa-5,8,10,14-tetraenoate in the peroxisome. Arachidonate:Oxygen 12-Oxidoreductase (EC 1.13.11.31), encoded by ALOX12. KEGG R01596.
- 12-Hydroperoxyeicosa-5,8,10,14-tetraenoate <=> (5Z,9E,14Z)-(8Xi,11R,12S)-11,12-Epoxy-8-Hydroxyicosa-5,9,14-Trienoate in the peroxisome. Glutathione Peroxidase (EC 1.11.1.9), encoded by GPX7 or PRDX6 or GPX8 or GPX4 or GPX2 or GPX6 or GPX3 or GPX5 or GPX1. PMID 9837935, 3942774, 2377602, 10224163.
- Water + (5Z,9E,14Z)-(8Xi,11R,12S)-11,12-Epoxy-8-Hydroxyicosa-5,9,14-Trienoate <=> (5Z,9E,12S,14Z)-8,11,12-Trihydroxyicosa-5,9,14-Trienoic Acid (Trioxilin A3) in the peroxisome. Microsomal Epoxide Hydrolase (EC 3.3.2.9), encoded by EPHX2. PMID 3942774.
- Reduced Glutathione + (5Z,9E,14Z)-(8Xi,11R,12S)-11,12-Epoxy-8-Hydroxyicosa-5,9,14-Trienoate <=> Hepoxilin A3-C in the peroxisome. Glutathione Transferase (EC 2.5.1.18), encoded by GSTK1. PMID 9755286.
- 12-Hydroperoxyeicosa-5,8,10,14-tetraenoate <=> 10-Hydroxy-11S,12S-Epoxy-5Z,8Z,14Z-Eicosatrienoic Acid in the cytosol. 12-HPETE Hydroxymutase (EC 5.4.4.-), no gene assigned. KEGG R07040.
- Water + 10-Hydroxy-11S,12S-Epoxy-5Z,8Z,14Z-Eicosatrienoic Acid <=> 10,11S,12R-Trihydroxy-5Z,8Z,14Z-Eicosatrienoic Acid in the cytosol. Hepoxilin B3 Hydrolase (EC 1.3.1.-), no gene assigned. KEGG R07037.